Krt76 (MGI:MGI:1924305)
Organism: Mus musculus
Type: Gene Ontology causal activity model

Annotated activities:
- Krt76 acts causally upstream of or within sebaceous gland development [mutant phenotype: PMID 24721909]
- Krt76 acts causally upstream of or within epidermis development [mutant phenotype: PMID 24721909]
- Krt76 acts causally upstream of or within pigmentation [mutant phenotype: PMID 25340873]